References for The Diguetoxin (Diguetoxin) Family (TC 8.B.30)
============================================================

Bende, N.S., S. Dziemborowicz, M. Mobli, V. Herzig, J. Gilchrist, J. Wagner, G.M. Nicholson, G.F. King, and F. Bosmans. (2014). A distinct sodium channel voltage-sensor locus determines insect selectivity of the spider toxin Dc1a. Nat Commun 5: 4350.
Bloomquist, J.R., L.P. Kinne, V. Deutsch, and S.F. Simpson. (1996). Mode of action of an insecticidal peptide toxin from the venom of a weaving spider (Diguetia canities). Toxicon 34: 1072-1075.
Krapcho, K.J., R.M. Kral, Jr, B.C. Vanwagenen, K.G. Eppler, and T.K. Morgan. (1995). Characterization and cloning of insecticidal peptides from the primitive weaving spider Diguetia canities. Insect Biochem Mol Biol 25: 991-1000.
Shen, H., Z. Li, Y. Jiang, X. Pan, J. Wu, B. Cristofori-Armstrong, J.J. Smith, Y.K.Y. Chin, J. Lei, Q. Zhou, G.F. King, and N. Yan. (2018). Structural basis for the modulation of voltage-gated sodium channels by animal toxins. Science 362:.